Brain amyloid-beta (Aβ) accumulation, increased leads to Cognitive Decline
Key event relationship 3845, AOP-Wiki
Upstream event: Brain amyloid-beta (Aβ) accumulation, increased
Downstream event: Cognitive Decline

Part of:
- Inhibition of brain insulin-degrading enzyme (IDE) leads to cognitive decline (adult) (AOP 652)